Simplified diagrams for agrin-induced signaling
Emerging roles for MAP kinases in agrin signaling. Mendell Rimer. Commun Integr Biol. 2011 Mar-Apr;4(2):143-146. PMC3104565, F1

Simplified diagrams for agrin-induced signaling. (A) At the NMJ secreted agrin-z+ binds to Lrp4 and activates (arrows) MuSK and Dok-7. Rac/Cdc42 is activated dowstream of Dok-7, which leads to AChR clustering, to activation of MAP2K7, JNK and ultimately to transcriptional stimulation of postsynaptic genes such as MuSK and AChR subunits. Agrin-z+-induced Lrp4/MuSK activation also stimulates MEK1/2 and ERK1/2 transiently (thinner arrows), which activates a negative feedback loop that inhibits AChR clustering (T-shape line). For much more detailed diagrams of agrin signaling at the NMJ please see reference . (B) In cortical and/or hippocampal neurons that bear excitatory synapses, soluble agrin-z+ may bind to Lrp4/MuSK, which might activate ERK1/2, which in turn would phosphorylate CREB. Phosphorylated CREB would stimulate transcription of genes that directly or indirectly influence synaptogenesis or synapse stability (i.e., “synaptic” genes). Electrical activity-dependent cleavage of full-length agrin (N-agrin-C) in the ECM by neurotrypsin releases a 22-kDa C-terminal fragment (agrin-C) that may bind α3 Na+/K+-ATPase (NKA), to stimulate filopodial formation. The involvement of MAPKs in this pathway is unknown (MAPKs?). An unknown ligand may bind to transmembrane agrin (TM agrin), leading to formation of dendritic filopodia via activation of ERK1/2 dowstream of the Src-family tyrosine kinase Fyn. (?) These steps have not been confirmed experimentally. For references see text.

Possible Homo sapiens genes, matched automatically to the figure's text: LRP4, DOK7, MUSK, MAP2K7, FYN
